EC 2.8.1.7: cysteine desulfurase (BRENDA) (part 3 of 5)

kcat:
- 0.04 s-1 for L-selenocysteine (37°C); Azotobacter vinelandii [Lacourciere 1998]
- 0.1 s-1 for L-cysteine (37°C); Azotobacter vinelandii [Lacourciere 1998]
- 0.123 s-1 for L-cysteine (mutant R92A, pH 8.0, temperature not specified in the publication); Escherichia coli [Dunkle 2020]
- 0.167 s-1 for L-cysteine (mutant E250A, pH 8.0, temperature not specified in the publication); Escherichia coli [Dunkle 2020]
- 0.202 s-1 for L-cysteine (wild-type, pH 8.0, temperature not specified in the publication); Escherichia coli [Dunkle 2020]
- 0.23 s-1 for L-cysteine (mutant E96A, pH 8.0, temperature not specified in the publication); Escherichia coli [Dunkle 2020]
- 0.5 s-1 for L-cysteine (pH 8.0, 37°C); Streptomyces lividans [You 2007]
- 0.65 s-1 for L-cysteine (mutant H55A, pH 8.0, temperature not specified in the publication); Escherichia coli [Dunkle 2020]
- 0.87 s-1 for [SufU]-cysteine (in 50 mM MOPS (pH 7.4), temperature not specified in the publication); Bacillus subtilis [Selbach 2010]
- 0.87 s-1 for L-cysteine (in 50 mM MOPS (pH 7.4), temperature not specified in the publication); Bacillus subtilis [Selbach 2010]
- 1.01 s-1 for L-cysteine (at pH 8.4 and 37°C); Lentinula edodes [Liu 2015]
- 1.4 s-1 for L-selenocysteine (pH 8.0, 37°C); Streptomyces lividans [You 2007]
- 15 s-1 for L-selenocysteine (pH 7.5, 37°C, isoenzyme SsCsd1); Synechocystis sp. [Kato 2000]
- 3.2 s-1 for L-cysteine sulfinic acid (pH 7.5, 37°C, isoenzyme SsCsd1); Synechocystis sp. [Kato 2000]
- 3.4 s-1 for L-cysteine sulfinic acid (pH 7.5, 37°C, isoenzyme SsCsd2); Synechocystis sp. [Kato 2000]
- 4 s-1 for L-selenocysteine (pH 7.5, 37°C, isoenzyme SsCsd2); Synechocystis sp. [Kato 2000]

kcat/KM:
- 0.586 mM-1 s-1 for L-cysteine (at pH 8.4 and 37°C); Lentinula edodes [Liu 2015]
- 1.2 mM-1 s-1 for L-cysteine (mutant E250A, pH 8.0, temperature not specified in the publication); Escherichia coli [Dunkle 2020]
- 1.3 mM-1 s-1 for L-cysteine (mutant R92A, pH 8.0, temperature not specified in the publication); Escherichia coli [Dunkle 2020]
- 10.1 mM-1 s-1 for L-cysteine (in 50 mM MOPS (pH 7.4), temperature not specified in the publication); Bacillus subtilis [Selbach 2010]
- 2.3 mM-1 s-1 for L-cysteine (mutant E96A, pH 8.0, temperature not specified in the publication); Escherichia coli [Dunkle 2020]
- 290 mM-1 s-1 for [SufU]-cysteine (in 50 mM MOPS (pH 7.4), temperature not specified in the publication); Bacillus subtilis [Selbach 2010]
- 4 mM-1 s-1 for L-cysteine (wild-type, pH 8.0, temperature not specified in the publication); Escherichia coli [Dunkle 2020]
- 8.3 mM-1 s-1 for L-cysteine (mutant H55A, pH 8.0, temperature not specified in the publication); Escherichia coli [Dunkle 2020]

Specific activity:
- no detectable activity for L-selenocystine and L-cystine; Streptomyces lividans [You 2007]
- 0.0022 µmol/min/mg (mutant S326A for s4U synthesis); Escherichia coli [Lauhon 2004]
- 0.0034 µmol/min/mg (mutant S328A for s4U synthesis); Escherichia coli [Lauhon 2004]
- 0.0036 µmol/min/mg (wild type for s4U synthesis); Escherichia coli [Lauhon 2004]
- 0.0038 µmol/min/mg (mutant S336A for s4U synthesis); Escherichia coli [Lauhon 2004]
- 0.0043 µmol/min/mg (mutant L333A for s4U synthesis); Escherichia coli [Lauhon 2004]
- 0.008 µmol/min/mg (recombinant enzyme with L-cysteine as substrate); Escherichia coli [Outten 2003]
- 0.0127 µmol/min/mg (cysteine to DTT); Saccharomyces cerevisiae [Muhlenhoff 2004]
- 0.05 µmol/min/mg (H123 mutant with L-selenocysteine as substrate); Escherichia coli [Mihara 2002b]
- 0.055 µmol/min/mg (with L-selenocysteine as substrate); Azotobacter vinelandii [Lacourciere 1998]
- 0.082 µmol/min/mg (pH 8.0, 50°C, rate of production of thiocyanate); Acidithiobacillus ferrooxidans [Zeng 2007]
- 0.1 µmol/min/mg (knockdown of Nfs-like proteins, activity measured in mitochondrial fractions); Trypanosoma brucei [Poliak 2010]
- 0.142 µmol/min/mg (with L-cysteine as substrate); Azotobacter vinelandii [Lacourciere 1998]
- 0.2 µmol/min/mg (knockdown of selenocysteine lyase, activity measured in mitochondrial fractions); Trypanosoma brucei [Poliak 2010]
- 0.5 µmol/min/mg (knockdown of selenocysteine lyase, activity measured in cytosolic fractions); Trypanosoma brucei [Poliak 2010]
- 0.9 µmol/min/mg (activity measured in mitochondrial fractions); Trypanosoma brucei [Poliak 2010]
- 1 µmol/min/mg (knockdown of Nfs-like proteins, activity measured in cytosolic fractions); Trypanosoma brucei [Poliak 2010]
- 1.3 µmol/min/mg (mutant enzyme C241A, pH and temperature not specified in the publication); Saccharomyces cerevisiae [Song 2012]
- 2.5 µmol/min/mg (activity measured in cytosolic fractions); Trypanosoma brucei [Poliak 2010]
- 21 µmol/min/mg (isoenzyme SsCsd1, with L-selenocysteine as substrate); Synechocystis sp. [Kato 2000]
- 3.6 µmol/min/mg (substrate L-cysteine sulfinic acid, pH 8.0, 37°C); Streptomyces lividans [You 2007]
- 38.6 µmol/min/mg (substrate L-cysteine, pH 8.0, 37°C); Streptomyces lividans [You 2007]
- 38.6 µmol/min/mg (substrate L-selenocysteine, pH 8.0, 37°C); Streptomyces lividans [You 2007]
- 4.5 µmol/min/mg (isoenzyme SsCsd1, with L-cysteine sulfinic acid as substrate); Synechocystis sp. [Kato 2000]
- 4.8 µmol/min/mg (isoenzyme SsCsd2, with L-cysteine sulfinic acid as substrate); Synechocystis sp. [Kato 2000]
- 45.7 µmol/min/mg (wild type enzyme, pH and temperature not specified in the publication); Saccharomyces cerevisiae [Song 2012]
- 5.8 µmol/min/mg (isoenzyme SsCsd2, with L-selenocysteine as substrate); Synechocystis sp. [Kato 2000]
- 56.5 µmol/min/mg (substrate L-cysteine, pH 8.0, 37°C); Streptomyces lividans [You 2007]
- 56.5 µmol/min/mg (substrate L-selenocysteine, pH 8.0, 37°C); Streptomyces lividans [You 2007]
- 82500 µmol/min/mg (pH 8.0, 50°C); Acidithiobacillus ferrooxidans [Zeng 2007]

Function:
- malfunction (deleting the enzyme renders the cells microaerophilic and hypersensitive to oxidative stress. Moreover, the deletion mutant shows impaired Fe-S cluster-dependent enzyme activity); Mycobacterium tuberculosis [Rybniker 2014]
- malfunction (enzyme mutation leads to a defect in Fe-S synthesis); Agrobacterium tumefaciens [Bhubhanil 2014]
- malfunction (the disruption of the csd gene of Thermococcus kodakarensis, a facultative elemental sulfur-reducing hyperthermophilic archaeon, confers a growth defect evident only in the absence of sulfur. Growth can be restored by the addition of sulfur, but not sulfide); Thermococcus kodakarensis [Hidese 2014]
- metabolism (the cysteine desulfurase Nfs1 is required for the increased protein Isu stability occurring after disruption of cluster formation on or transfer from protein Isu. Physical interaction between the Isu and Nfs1 proteins, not the enzymatic activity of Nfs1, is the important factor in increased stability); Saccharomyces cerevisiae [Song 2012]
- metabolism (the enzyme is the sulfur donor for M molybdenum cofactor biosynthesis. The enzyme is able to transfer sulfur to the C-terminal domain of MOCS3, a cytosolic protein involved in molybdenum cofactor biosynthesis and tRNA thiolation); Homo sapiens [Marelja 2013]
- metabolism (the enzyme plays an important role in environmental adaptation of the hyperthermophilic archaeon); Thermococcus kodakarensis [Hidese 2014]
- metabolism SufS protein physically interacts with the Anabaena sulfur acceptor E protein. In the presence of the Anabaena sulfur acceptor E protein, the catalytic efficiency increases 10fold. For sulfur mobilization, the Anabaena sulfur acceptor E protein partners only SufS and not other cysteine desulfurases from Nostoc sp. The conserved cysteine of the SufS or the Anabaena sulfur acceptor E protein is essential for activity but not for their physical association; Nostoc sp. PCC 7120 = FACHB-418 [Banerjee 2017]
- physiological function (IscS is the primary physiological sulfur-donating enzyme for the generation of the thiocarboxylate of molybdopterin synthase in molybdopterin biosynthesis); Escherichia coli [Zhang 2010]
- physiological function (SspA can form a complex with SspD, an ATP diphosphatase); Vibrio cyclitrophicus [Liu 2020]
- physiological function (cysteine desulfurase (IscS, EC 2.8.1.7), not 3-MST, is the primary source of endogenous H2S in Escherichia coli under anaerobic conditions. A significant decrease in H2S production under anaerobic conditions is observed in Escherichia coli upon deletion of IscS, but not in 3-MST-deficient bacteria. The H2S-producing activity of recombinant IscS using L-cysteine as a substrate exhibits an approximately 2.6fold increase in the presence of dithiothreitol. The activity of IscS is regulated under the different redox conditions and the midpoint redox potential is -329 mV. H2S production from IscS is regulated under oxidative and reductive stress. A mutant strain lacking a chromosomal copy of the IscS-encoding gene iscS shows significant growth defects and low levels of ATP under both aerobic and anaerobic conditions); Escherichia coli [Wang 2019]
- physiological function (deletion of isoform causes a severe growth defect in the presence of 2% oxygen. The mutation delays colonization in a conventional mouse model of Clostridioides difficile infection and fails to colonize in a germfree model, which has higher intestinal oxygen levels); Clostridioides difficile [Giordano 2018]
- physiological function (ferredoxins FDX1 and FDX2 in both their reduced and oxidized states interact with the protein complex responsible for mitochondrial iron-sulfur cluster assembly, which contains cysteine desulfurase (NFS1), ISD11 (LYRM4), and acyl carrier protein (Acp). Reduced FDX1 and FDX2 each donate electrons to the cysteine desulfurase complex in vitro and facilitate iron-sulfur cluster assembly. Ferredoxin Both FDX1 and FDX2 stimulate cysteine desulfurase activity. FDX2 binds more tightly to the cysteine desulfurase complex than FDX1 does. The reduced form of each ferredoxin becomes oxidized in the presence of the cysteine desulfurase complex when L-cysteine is added, leading to its conversion to L-alanine and the generation of sulfide); Homo sapiens [Cai 2017]
- physiological function (the csd gene is necessary for iron-sulfur cluster biosynthesis in the absence of sulfur); Thermococcus kodakarensis [Hidese 2014]
- physiological function (the enzyme is a potential virulence factor of Mycoplasma pneumoniae being responsible for haemolysis); Mycoplasma pneumoniae [Grosshennig 2016]
- physiological function (the enzyme is involved in Fe-S cluster assembly in haloarchaea); Haloferax volcanii [Zafrilla 2010]
- physiological function (the enzyme is involved in iron-sulfur cluster biogenesis and oxidative stress defence); Mycobacterium tuberculosis [Rybniker 2014]
- physiological function (the enzyme is required for the repressor function of rhizobial iron regulator RirA and oxidative resistance in Agrobacterium tumefaciens); Agrobacterium tumefaciens [Bhubhanil 2014]
- physiological function (the enzyme provides the sulfur for molybdenum cofactor biosynthesis in human cytosol. The enzyme plays a crucial role in the mitochondrial iron-sulfur cluster biosynthesis and in the thiomodification of mitochondrial and cytosolic tRNAs); Homo sapiens [Marelja 2013]
- physiological function (the gene product of CPSIT_0959 is expressed midcycle and secreted into the infected cellular cytoplasm via the type III secretion system. Recombinant CPSIT_0959 protein possesses cysteine desulfurase and PLP-binding activity, and helps chlamydial replication. CPSIT_0959 protein improves the infectivity of offspring elementary bodies and seems to promote the replication by its product, which is inhibited by PLP-dependent enzymes inhibitors. CPSIT_0959 protein increases expression of Bim and tBid, and decreases the mitochondrial membrane potential of host mitochondria to induce apoptosis in the late cycle for release of offspring); Chlamydia psittaci [Wen 2019]
- physiological function (the growth of Escherichia coli is promoted by over-expressing SufS in vivo or by directly adding recombinant SufS to the medium. The highest cell density of Escherichia coli of 3.5 times that of the control is found when SufS is overexpressed in the presence of sodium thiosulfate); Sulfobacillus acidophilus [Wang 2017]
- physiological function overexpression of the SufS protein causes reduced formation of reactive oxygen species on exposure to hydrogen peroxide; Nostoc sp. PCC 7120 = FACHB-418 [Banerjee 2017]

Expression:
- up-regulated (the IscS activity is stimulated up to 1.6fold in the presence of 10fold molar excess of MoeB subunit, the addition of MoaD subunit to a mixture of IscS and MoeB subunit detectably enhances the desulfurase activity to levels much higher than those observed for the addition of MoeB subunit alone to IscS); Escherichia coli [Zhang 2010]

Localisation:
- chloroplast; Arabidopsis thaliana [Leon 2002, Van Hoewyk 2007]
- chloroplast (isoform Nfs2); Arabidopsis thaliana [Turowski 2012]
- cytoplasm; Escherichia coli, Dickeya chrysanthemi, Trypanosoma brucei [Loiseau 2003, Poliak 2010]
- cytosol; Homo sapiens, Trypanosoma brucei [Land 1998, Li 2006, Poliak 2010, Marelja 2013]
- cytosol (low activity); Saccharomyces cerevisiae [Muhlenhoff 2004]
- cytosol (small amounts of isoform Nfs1); Homo sapiens [Biederbick 2006]
- extracellular (protein is secrected into host cytoplasm); Chlamydia psittaci [Wen 2019]
- mitochondrial matrix; Mus musculus, Homo sapiens, Saccharomyces cerevisiae [Mihara 2002a, Kispal 1999, Adam 2006]
- mitochondrion; Homo sapiens, Saccharomyces cerevisiae, Rattus norvegicus, Mus musculus, Trypanosoma brucei [Land 1998, Nakai 2004, Liew 2005, Biederbick 2006, Poliak 2010, Pandey 2012, Kovarova 2014, Pandey 2013, Cai 2017]
- mitochondrion (enzyme has an N-terminal targeting signal that directs the enzyme to mitochondria when expressed in Saccharomyces cerevisiae); Cryptosporidium parvum [LaGier 2003]
- mitochondrion (isoform Nfs1); Arabidopsis thaliana [Turowski 2012]
- mitochondrion (mitochondrial Nfs1p is required for the biogenesis of both mitochondrial and extramitochondrial Fe/S proteins); Saccharomyces cerevisiae [Muhlenhoff 2004]
- mitochondrion (predominantly localized in the mitochondria); Homo sapiens [Marelja 2013]
- mitochondrion (predominat localization of isoform Nfs1); Homo sapiens [Biederbick 2006]
- nucleolus; Trypanosoma brucei [Kovarova 2014]
- nucleus; Homo sapiens, Saccharomyces cerevisiae, Trypanosoma brucei [Land 1998, Nakai 2004, Poliak 2010, Marelja 2013]
- nucleus (low activity); Saccharomyces cerevisiae [Muhlenhoff 2004]

Source tissue:
- brain; Homo sapiens, Rattus norvegicus [Land 1998, Liew 2005]
- fibroblast (cultured fibroblast); Mus musculus [Fosset 2006]
- heart; Homo sapiens, Rattus norvegicus [Land 1998, Liew 2005]
- HeLa cell; Homo sapiens [Biederbick 2006, Marelja 2013]
- K-562 cell; Homo sapiens [Land 1998]
- leaf; Arabidopsis thaliana [Turowski 2012]
- liver; Homo sapiens, Rattus norvegicus [Land 1998, Liew 2005]
- lung; Rattus norvegicus [Liew 2005]
- macrophage (enzyme isoform Nfs1); Mus musculus [Canal 2007]
- macrophage (mitochondrial isoform of Nfs1); Mus musculus [Canal 2007]
- pancreas; Homo sapiens [Land 1998]
- skeletal muscle; Homo sapiens, Rattus norvegicus [Land 1998, Liew 2005]
- sporozoite; Cryptosporidium parvum [LaGier 2003]

Post-translational modification:
- proteolytic modification (after lysis of mitochondria with detergents); Saccharomyces cerevisiae [Adam 2006]

Variants:
- chloroplastic NifS-like protein (CpNifS)-knockdown plants, reduced CpNifS expression exhibits chlorosis, a disorganized chloroplast structure, and stunted growth, photosynthetic electron transport and carbon dioxide assimilation are severely impaired. The silencing of CpNifS decreases the abundance of all chloroplastic Fe-S proteins tested, CpNifS silencing has no effects on mitochondrial Fe-S protein levels or respiration, suggesting that the mitochondrial Fe-S biogenesis machinery does not depend on CpNifS; Arabidopsis thaliana [Van Hoewyk 2007]
- deletion of the iscS gene results in a mutant strain that lacks 4-thiouridine in its tRNA; Escherichia coli [Lauhon 2000]
- deletion of the iscS gene, tRNA from this mutant contains less than 5% of the level of sulfur found in the parent strain; Escherichia coli [Lauhon 2002]
- depletion of cysteine desulfurase in HeLa cells by small interfering RNA approach results in a drastic growth retardation and striking morphological changes of mitochondria. Activities of both mitochondrial and cytosolic Fe/S proteins are strongly impaired; Homo sapiens [Biederbick 2006]
- depletion of enzyme by gene silencing inhibits the activities of mitochondrial NADH-ubiquinone oxidoreductase and succinate-ubiquinone oxidoreductase of the respiratory chain, as well as aconitase of the Krebs cycle, with no alteration in their protein levels. in addition, activity of cytosolic xanthine oxidase is reduced and iron-regulatory protein-1 is converted from its 4Fe-4S aconitase form to its apo- or RNA-binding form; Mus musculus [Fosset 2006]
- expression of cysteine desulfurase in enzyme-depleted heLa cells restores both growth and Fe/S protein activities to wild-type levels. No complementation of growth is observed when the murine enzyme is synthesized without its mitochondrial presequence; Mus musculus [Biederbick 2006]
- identification of proteins with increased amounts in a mutant lacking cysteine desulfurase activity. Proteins include lipoamide-containing enzyme complexes: subunits of the mitochondrial alpha-ketoglutarate dehydrogenase, pyruvate dehydroganse, and glycine cleavage system complexes; Saccharomyces cerevisiae [Onder 2006]
- plants with reduced cysteine desulfurase expression due to RNA interference exhibit chlorosis, a disorganized chloroplast structure, and stunted growth and eventually become necrotic and die before seed set. Photosynthetic electron transport and carbon dioxide assimilation are severely impaired. Silencing of chloroplastic cysteine desulfurase decreases the abundance of all chloroplastic Fe/S proteins tested, mitochondrial proteins and respiratory chain are not affected; Arabidopsis thaliana [Van Hoewyk 2007]
- selection of mutants defective either in the synthesis of a thiolated nucleoside 5-methylaminomethyl-2-thiouridine specific for the iron-sulfur protein-independent pathway or in the synthesis of a thiolated nucleoside N6-(4-hydroxyisopentenyl)-2-methylthioadenosine specific for the iron-sulfur protein-dependent pathway. Alterations in the C-terminal region of enzyme reduce the level of only N6-(4-hydroxyisopentenyl)-2-methylthioadenosine; Salmonella enterica [Lundgren 2006]
- C314S (loss of actalytic activity); Vibrio cyclitrophicus [Liu 2020]
- C325A (no cysteine desulfurase activity); Azotobacter vinelandii [Zheng 1994]
- C326A (inactive,the mutant enzyme is incapable of nucleophilic attack on the sulfur of the substrate L-cysteine); Synechocystis sp. [Behshad 2009]
- C327S (inactive); Streptomyces lividans [Chen 2012]
- C327S (no residual cysteine desulfurase activity, mutant is not able to reactivate apo-Fe DndC protein); Streptomyces lividans [You 2007]
- C327S (sited-directed mutagenesis, no cysteine desulfurase activity, no ability to reactivate the apo-Fe DndC); Streptomyces lividans [You 2007]
- C327S/S329C (inactive); Streptomyces lividans [Chen 2012]
- C328A (IscS mutant, activity towards L-cysteine is almost completely abolished, activity toward L-selenocysteine is much less affected); Escherichia coli [Mihara 2000]
- C328S (inactive); Escherichia coli [Kim 2013a]
- C358A (CSD mutant, activity towards L-cysteine is almost completely abolished, activity toward L-selenocysteine is much less affected); Escherichia coli [Mihara 2000]
- C361A (the mutant is able to interact with SufU and to equally binds cysteine, but it does not generate alanine or sulfide in the presence of SufU, cysteine, and dithiothreitiol); Bacillus subtilis [Selbach 2010]
- C364A (CsdB mutant, activity towards L-cysteine is almost completely abolished, activity toward L-selenocysteine is much less affected); Escherichia coli [Mihara 2000]
- C369S (no enzyme activity); Dickeya chrysanthemi [Loiseau 2003]
- C372A (active enzyme via a second pathway); Synechocystis sp. [Tirupati 2004]
- C374S complete loss of sulfur desulfurase activity; Nostoc sp. PCC 7120 = FACHB-418 [Banerjee 2017]
- C421A (the mutant has a background desulfurase activity level compared to the wild type enzyme); Saccharomyces cerevisiae [Song 2012]
- E250A (about 7fold decrease in kcat/Km value, mutant displays altered dimer geometries); Escherichia coli [Dunkle 2020]
- E96A (about 6fold decrease in kcat/Km value, mutant displays altered dimer geometries); Escherichia coli [Dunkle 2020]
- H123A (decreased specific activity towards L-selenocysteine); Escherichia coli [Mihara 2002b]
- H55A (about 3fold increase in kcat/Km value); Escherichia coli [Dunkle 2020]
- H55A (normal activity towards L-selenocysteine and L-cysteine); Escherichia coli [Mihara 2002b]
- K263A (inactive); Saccharomyces cerevisiae [Pandey 2013]
- L333A (mutant defective in Fe-S biosynthesis in vivo but functional in persulfide formation and transfer in vitro); Escherichia coli [Lauhon 2004]
- R379A (significant loss of activity towards L-selenocysteine); Escherichia coli [Mihara 2002b]
- R92A (about 3fold decrease in kcat/Km value, dimer geometry is identical to that of wild-type); Escherichia coli [Dunkle 2020]
- S325C/C327S (inactive); Streptomyces lividans [Chen 2012]
- S326A (mutant defective in Fe-S biosynthesis in vivo but functional in persulfide formation and transfer in vitro); Escherichia coli [Lauhon 2004]

References:
[Mihara 2002a] Mihara, H.; Esaki, N. Bacterial cysteine desulfurases: their function and mechanisms (2002), Appl. Microbiol. Biotechnol., 60, 12-23.
[Leon 2002] Leon, S.; Touraine, B.; Briat, J.F.; Lobreaux, S. The AtNFS2 gene from Arabidopsis thaliana encodes a NifS-like plastidial cysteine desulphurase (2002), Biochem. J., 366, 557-564.
[Kato 2000] Kato, S.; Mihara, H.; Kurihara, T.; Yoshimura, T.; Esaki, N. Gene cloning, purification, and characterization of two cyanobacterial NifS homologs driving iron-sulfur cluster formation (2000), Biosci. Biotechnol. Biochem., 64, 2412-2419.
[Kispal 1999] Kispal, G.; Csere, P.; Prohl, C.; Lill, R. The mitochondrial proteins Atm1p and Nfs1p are essential for biogenesis of cytosolic Fe/S proteins (1999), EMBO J., 18, 3981-3989.
[Lacourciere 1998] Lacourciere, G.M.; Stadtman, T.C. The NIFS protein can function as a selenide delivery protein in the biosynthesis of selenophosphate (1998), J. Biol. Chem., 273, 30921-30926.
[Land 1998] Land, T.; Rouault, T.A. Targeting of a human iron-sulfur cluster assembly enzyme, nifs, to different subcellular compartments is regulated through alternative AUG utilization (1998), Mol. Cell, 2, 807-815.
[Lauhon 2002] Lauhon, C.T. Requirement for IscS in biosynthesis of all thionucleosides in Escherichia coli (2002), J. Bacteriol., 184, 6820-6829.
[Lauhon 2000] Lauhon, C.T.; Kambampati, R. The iscS gene in Escherichia coli is required for the biosynthesis of 4-thiouridine, thiamin, and NAD (2000), J. Biol. Chem., 275, 20096-20103.
[Loiseau 2003] Loiseau, L.; Ollagnier-de-Choudens, S.; Nachin, L.; Fontecave, M.; Barras, F. Biogenesis of Fe-S cluster by the bacterial Suf system: SufS and SufE form a new type of cysteine desulfurase (2003), J. Biol. Chem., 278, 38352-38359.
[Mihara 2002b] Mihara, H.; Fujii, T.; Kato, S.; Kurihara, T.; Hata, Y.; Esaki, N. Structure of external aldimine of Escherichia coli CsdB, an IscS/NifS homolog: implications for its specificity toward selenocysteine (2002), J. Biochem., 131, 679-685.
[Mihara 2000] Mihara, H.; Kurihara, T.; Yoshimura, T.; Esaki, N. Kinetic and mutational studies of three NifS homologs from Escherichia coli: mechanistic difference between L-cysteine desulfurase and L-selenocysteine lyase reactions (2000), J. Biochem., 127, 559-567.
[Outten 2003] Outten, F.W.; Wood, M.J.; Munoz, F.M.; Storz, G. The SufE protein and the SufBCD complex enhance SufS cysteine desulfurase activity as part of a sulfur transfer pathway for Fe-S cluster assembly in Escherichia coli (2003), J. Biol. Chem., 278, 45713-45719.
[Zheng 1994] Zheng, L.; White, R.H.; Cash, V.L.; Dean, D.R. Mechanism for the desulfurization of L-cysteine catalyzed by the nifS gene product (1994), Biochemistry, 33, 4714-4720.
[LaGier 2003] LaGier, M.J.; Tachezy, J.; Stejskal, F.; Kutisova, K.; Keithly, J.S. Mitochondrial-type iron-sulfur cluster biosynthesis genes (IscS and IscU) in the apicomplexan Cryptosporidium parvum (2003), Microbiology, 149, 3519-3530.
[Tirupati 2004] Tirupati, B.; Vey, J.L.; Drennan, C.L.; Bollinger, J.M.jr. Kinetic and structural characterization of Slr0077/SufS, the essential cysteine desulfurase from Synechocystis sp. PCC 6803 (2004), Biochemistry, 43, 12210-12219.
[Adam 2006] Adam, A.C.; Bornhövd, C.; Prokisch, H.; Neupert, W.; Hell, K. the Nfs1 interacting protein Isd11 has an essential role in Fe/S cluster biogenesis in mitochondria (2006), EMBO J., 25, 174-183.
[Nakai 2004] Nakai, Y.; Umeda, N.; Suzuki, T.; Nakai, M.; Hayashi, H.; Watanabe, K.; Kagamiyama, H. Yeast Nfs1p is involved in thio-modification of both mitochondrial and cytoplasmic tRNAs (2004), J. Biol. Chem., 279, 12363-12368.
[Lauhon 2004] Lauhon, C.T.; Skovran, E.; Urbina, H.D.; Downs, D.M.; Vickery, L.E. Substitutions in an active site loop of Escherichia coli IscS result in specific defects in Fe-S cluster and thionucleoside biosynthesis in vivo (2004), J. Biol. Chem., 279, 19551-19558.
[Muhlenhoff 2004] Muhlenhoff, U.; Balk, J.; Richhardt, N.; Kaiser, J.T.; Sipos, K.; Kispal, G.; Lill, R. Functional characterization of the eukaryotic cysteine desulfurase Nfs1p from Saccharomyces cerevisiae (2004), J. Biol. Chem., 279, 36906-36915.
[Liew 2005] Liew, Y.F.; Shaw, N.S. Mitochondrial cysteine desulfurase iron-sulfur cluster S and aconitase are post-transcriptionally regulated by dietary iron in skeletal muscle of rats (2005), J. Nutr., 135, 2151-2158.
[Canal 2007] Canal, F.; Fosset, C.; Chauveau, M.J.; Drapier, J.C.; Bouton, C. Regulation of the cysteine desulfurase Nfs1 and the scaffold protein IscU in macrophages stimulated with interferon-gamma and lipopolysaccharide (2007), Arch. Biochem. Biophys., 465, 282-292.
[You 2007] You, D.; Wang, L.; Yao, F.; Zhou, X.; Deng, Z. A novel DNA modification by sulfur: DndA is a NifS-like cysteine desulfurase capable of assembling DndC as an iron-sulfur cluster protein in Streptomyces lividans (2007), Biochemistry, 46, 6126-6133.
[Zeng 2007] Zeng, J.; Zhang, Y.; Liu, Y.; Zhang, X.; Xia, L.; Liu, J.; Qiu, G. Expression, purification and characterization of a cysteine desulfurase, IscS, from Acidithiobacillus ferrooxidans (2007), Biotechnol. Lett., 29, 1983-1990.
[Lundgren 2006] Lundgren, H.K.; Bjoerk, G.R. Structural alterations of the cysteine desulfurase IscS of Salmonella enterica serovar Typhimurium reveal substrate specificity of IscS in tRNA thiolation (2006), J. Bacteriol., 188, 3052-3062.
[Li 2006] Li, K.; Tong, W.H.; Hughes, R.M.; Rouault, T.A. Roles of the mammalian cytosolic cysteine desulfurase, ISCS, and scaffold protein, ISCU, in iron-sulfur cluster assembly (2006), J. Biol. Chem., 281, 12344-12351.
[Fosset 2006] Fosset, C.; Chauveau, M.J.; Guillon, B.; Canal, F.; Drapier, J.C.; Bouton, C. RNA silencing of mitochondrial m-Nfs1 reduces Fe-S enzyme activity both in mitochondria and cytosol of mammalian cells (2006), J. Biol. Chem., 281, 25398-25406.
[Biederbick 2006] Biederbick, A.; Stehling, O.; Roesser, R.; Niggemeyer, B.; Nakai, Y.; Elsaesser, H.P.; Lill, R. Role of human mitochondrial Nfs1 in cytosolic iron-sulfur protein biogenesis and iron regulation (2006), Mol. Cell. Biol., 26, 5675-5687.
[Onder 2006] Onder, O.; Yoon, H.; Naumann, B.; Hippler, M.; Dancis, A.; Daldal, F. Modifications of the lipoamide-containing mitochondrial subproteome in a yeast mutant defective in cysteine desulfurase (2006), Mol. Cell. Proteomics, 5, 1426-1436.
[Van Hoewyk 2007] Van Hoewyk, D.; Abdel-Ghany, S.E.; Cohu, C.M.; Herbert, S.K.; Kugrens, P.; Pilon, M.; Pilon-Smits, E.A. Chloroplast iron-sulfur cluster protein maturation requires the essential cysteine desulfurase CpNifS (2007), Proc. Natl. Acad. Sci. USA, 104, 5686-5691.
[Behshad 2009] Behshad, E.; Bollinger, J.M. Kinetic analysis of cysteine desulfurase CD0387 from Synechocystis sp. PCC 6803: formation of the persulfide intermediate (2009), Biochemistry, 48, 12014-12023.
[Poliak 2010] Poliak, P.; Van Hoewyk, D.; Obornik, M.; Zikova, A.; Stuart, K.D.; Tachezy, J.; Pilon, M.; Lukes, J. Functions and cellular localization of cysteine desulfurase and selenocysteine lyase in Trypanosoma brucei (2010), FEBS J., 277, 383-393.
[Zhang 2010] Zhang, W.; Urban, A.; Mihara, H.; Leimkuehler, S.; Kurihara, T.; Esaki, N. IscS functions as a primary sulfur-donating enzyme by interacting specifically with MoeB and MoaD in the biosynthesis of molybdopterin in Escherichia coli (2010), J. Biol. Chem., 285, 2302-2308.
[Pandey 2012] Pandey, A.; Golla, R.; Yoon, H.; Dancis, A.; Pain, D. Persulfide formation on mitochondrial cysteine desulfurase: enzyme activation by a eukaryote-specific interacting protein and Fe-S cluster synthesis (2012), Biochem. J., 448, 171-187.
[Selbach 2010] Selbach, B.; Earles, E.; Dos Santos, P.C. Kinetic analysis of the bisubstrate cysteine desulfurase SufS from Bacillus subtilis (2010), Biochemistry, 49, 8794-8802.
[Kim 2013a] Kim, J.H.; Frederick, R.O.; Reinen, N.M.; Troupis, A.T.; Markley, J.L. [2Fe-2S]-Ferredoxin binds directly to cysteine desulfurase and supplies an electron for iron-sulfur cluster assembly but is displaced by the scaffold protein or bacterial frataxin (2013), J. Am. Chem. Soc., 135, 8117-8120.
[Turowski 2012] Turowski, V.R.; Busi, M.V.; Gomez-Casati, D.F. Structural and functional studies of the mitochondrial cysteine desulfurase from Arabidopsis thaliana (2012), Mol. Plant, 5, 1001-1010.
[Chen 2012] Chen, F.; Zhang, Z.; Lin, K.; Qian, T.; Zhang, Y.; You, D.; He, X.; Wang, Z.; Liang, J.; Deng, Z.; Wu, G. Crystal structure of the cysteine desulfurase DndA from Streptomyces lividans which is involved in DNA phosphorothioation (2012), PLoS ONE, 7, e36635.
[Marelja 2013] Marelja, Z.; Mullick Chowdhury, M.; Dosche, C.; Hille, C.; Baumann, O.; Loehmannsroeben, H.G.; Leimkuehler, S. The L-cysteine desulfurase NFS1 is localized in the cytosol where it provides the sulfur for molybdenum cofactor biosynthesis in humans (2013), PLoS ONE, 8, e60869.
[Song 2012] Song, J.Y.; Marszalek, J.; Craig, E.A. Cysteine desulfurase Nfs1 and Pim1 protease control levels of Isu, the Fe-S cluster biogenesis scaffold (2012), Proc. Natl. Acad. Sci. USA, 109, 10370-10375.
[Zafrilla 2010] Zafrilla, B.; Martinez-Espinosa, R.M.; Esclapez, J.; Perez-Pomares, F.; Bonete, M.J. SufS protein from Haloferax volcanii involved in Fe-S cluster assembly in haloarchaea (2010), Biochim. Biophys. Acta, 1804, 1476-1482.
[Hidese 2014] Hidese, R.; Inoue, T.; Imanaka, T.; Fujiwara, S. Cysteine desulphurase plays an important role in environmental adaptation of the hyperthermophilic archaeon Thermococcus kodakarensis (2014), Mol. Microbiol., 93, 331-345.
[Rybniker 2014] Rybniker, J.; Pojer, F.; Marienhagen, J.; Kolly, G.S.; Chen, J.M.; van Gumpel, E.; Hartmann, P.; Cole, S.T. The cysteine desulfurase IscS of Mycobacterium tuberculosis is involved in iron-sulfur cluster biogenesis and oxidative stress defence (2014), Biochem. J., 459, 467-478.
[Kovarova 2014] Kovarova, J.; Horakova, E.; Changmai, P.; Vancova, M.; Luke?, J. Mitochondrial and nucleolar localization of cysteine desulfurase Nfs and the scaffold protein Isu in Trypanosoma brucei (2014), Eukaryot. Cell, 13, 353-362.
[Pandey 2013] Pandey, A.; Gordon, D.M.; Pain, J.; Stemmler, T.L.; Dancis, A.; Pain, D. Frataxin directly stimulates mitochondrial cysteine desulfurase by exposing substrate-binding sites, and a mutant Fe-S cluster scaffold protein with frataxin-bypassing ability acts similarly (2013), J. Biol. Chem., 288, 36773-36786.
[Bhubhanil 2014] Bhubhanil, S.; Niamyim, P.; Sukchawalit, R.; Mongkolsuk, S. Cysteine desulphurase-encoding gene sufS2 is required for the repressor function of RirA and oxidative resistance in Agrobacterium tumefaciens (2014), Microbiology, 160, 79-90.
[Grosshennig 2016] Grosshennig, S.; Ischebeck, T.; Gibhardt, J.; Busse, J.; Feussner, I.; Stuelke, J. Hydrogen sulfide is a novel potential virulence factor of Mycoplasma pneumoniae: characterization of the unusual cysteine desulfurase/desulfhydrase HapE (2016), Mol. Microbiol., 100, 42-54.
[Liu 2015] Liu, Y.; Lei, X.Y.; Chen, L.F.; Bian, Y.B.; Yang, H.; Ibrahim, S.A.; Huang, W. A novel cysteine desulfurase influencing organosulfur compounds in Lentinula edodes (2015), Sci. Rep., 5, 10047.
[Wang 2017] Wang, Y.; Liu, Q.; Zhou, H.; Chen, X. Expression, purification and function of cysteine desulfurase from Sulfobacillus acidophilus TPY isolated from deep-sea hydrothermal vent (2017), 3 Biotech, 7, 360 .
[Dunkle 2020] Dunkle, J.; Bruno, M.; Frantom, P. Structural evidence for a latch mechanism regulating access to the active site of SufS-family cysteine desulfurases (2020), Acta Crystallogr. Sect. D, 76, 291-301 .
[Banerjee 2017] Banerjee, M.; Chakravarty, D.; Ballal, A. Molecular basis of function and the unusual antioxidant activity of a cyanobacterial cysteine desulfurase (2017), Biochem. J., 474, 2435-2447 .
[Cai 2017] Cai, K.; Tonelli, M.; Frederick, R.O.; Markley, J.L. Human mitochondrial ferredoxin 1 (FDX1) and ferredoxin 2 (FDX2) both bind cysteine desulfurase and donate electrons for iron-sulfur cluster biosynthesis (2017), Biochemistry, 56, 487-499 .
[Wang 2019] Wang, J.; Guo, X.; Li, H.; Qi, H.; Qian, J.; Yan, S.; Shi, J.; Niu, W. Hydrogen sulfide from cysteine desulfurase, not 3-mercaptopyruvate sulfurtransferase, contributes to sustaining cell growth and bioenergetics in E. coli under anaerobic conditions (2019), Front. Microbiol., 10, 2357 .
[Giordano 2018] Giordano, N.; Hastie, J.; Smith, A.; Foss, E.; Gutierrez-Munoz, D.; Carlson, P.J. Cysteine desulfurase IscS2 plays a role in oxygen resistance in Clostridium difficile (2018), Infect. Immun., 86, e00326 .
[Wen 2019] Wen, Y.; Chen, Y.; Li, L.; Xu, M.; Tan, Y.; Li, Y.; Wang, C.; Chen, Q.; Kuang, X.; Wu, Y. Localization and characterization of a putative cysteine desulfurase in Chlamydia psittaci (2019), J. Cell. Biochem., 120, 4409-4422 .
[Liu 2020] Liu, L.; Jiang, S.; Xing, M.; Chen, C.; Lai, C.; Li, N.; Liu, G.; Wu, D.; Gao, H.; Hong, L.; Tan, P.; Chen, S.; Deng, Z.; Wu, G.; Wang, L. Structural analysis of an L-cysteine desulfurase from an Ssp DNA phosphorothioation system (2020), mBio, 11, e00488 .